Pathway: terpenoid biosynthesis
Organism: Melia azedarach (Chinaberry tree)

Class: Secondary metabolite biosynthesis

Member: 7-acetyl-epi-neemfruitin B aldo-keto reductase, gene AKR, UniProt P0DXH7, EC 1.1.1.-
  7-acetyl-epi-neemfruitin B + AH2 + H2O => (1S,3bR,4R,5aR,9aR,9bR,11aS)-1-[(4R)-5-[(2S)-3,3-dimethyloxiran-2-yl]-1,4-dihydroxybutan-2-yl]-3b,6,6,9a,11a-pentamethyl-7-oxo-1H,2H,3bH,4H,5H,5aH,6H,7H,9aH,9bH,10H,11H,11aH-cyclopenta[a]phenanthren-4-yl acetate + acetate + A + H(+) [RHEA:80343] PMID:36701471
  Function: Aldo-keto reductase involved in the biosynthesis of limonoids triterpene natural products such as azadirachtin, an antifeedant widely used as bioinsecticide, and possessing many medicinal applications including anti-tumoral, anti-malarial, anti-rheumatic, antibacterial, anti-inflammatory, anti-pyretic and diuretic effects (PubMed:36701471). Can use 7-acetyl-epi-neemfruitin B as substrate (PubMed:36701471).
  Evidence for the pathway: experimental (PMID:36701471)
Member: Cytochrome P450 family 716 subfamily AD polypeptide 4, gene CYP716AD4, UniProt P0DXH8, EC 1.14.14.-
  (1S,3bR,4R,5aR,9aR,9bR,11aS)-1-[(4R)-5-[(2S)-3,3-dimethyloxiran-2-yl]-1,4-dihydroxybutan-2-yl]-3b,6,6,9a,11a-pentamethyl-7-oxo-1H,2H,3bH,4H,5H,5aH,6H,7H,9aH,9bH,10H,11H,11aH-cyclopenta[a]phenanthren-4-yl acetate + reduced [NADPH--hemoprotein reductase] + O2 => (1S,3bR,4R,5aR,9aR,9bR,11aS)-1-(1-hydroxy-4-oxobutan-2-yl)-3b,6,6,9a,11a-pentamethyl-7-oxo-1H,2H,3bH,4H,5H,5aH,6H,7H,9aH,9bH,10H,11H,11aH-cyclopenta[a]phenanthren-4-yl acetate + 2-methylpropanoate + oxidized [NADPH--hemoprotein reductase] + H2O + 2 H(+) [RHEA:80351] PMID:36701471
  Cofactors: heme
  Location: Membrane; Single-pass membrane protein
  Evidence for the pathway: experimental (PMID:36701471)
Member: Melianol synthase CYP71BQ5, gene CYP71BQ5, UniProt A0A5B8NEF2, EC 1.14.14.-
  dihydroniloticin + 2 reduced [NADPH--hemoprotein reductase] + 2 O2 => melianol + 2 oxidized [NADPH--hemoprotein reductase] + 3 H2O + 2 H(+) [RHEA:80283] PMID:31371503
  Cofactors: heme
  Location: Membrane; Single-pass membrane protein
  Evidence for the pathway: experimental (PMID:31371503)
Member: Dihydroniloticin synthase CYP71CD2, gene CYP71CD2, UniProt A0A5B8NBK9, EC 1.14.14.-
  tirucalla-7,24-dien-3beta-ol + 2 reduced [NADPH--hemoprotein reductase] + 2 O2 => dihydroniloticin + 2 oxidized [NADPH--hemoprotein reductase] + 2 H2O + 2 H(+) [RHEA:80279] PMID:31371503
  Cofactors: heme
  Location: Membrane; Single-pass membrane protein
  Function: Monooxygenase involved in the biosynthesis of limonoids triterpene natural products such as azadirachtin, an antifeedant widely used as bioinsecticide, and possessing many medicinal applications including anti-tumoral, anti-malarial, anti-rheumatic, antibacterial, anti-inflammatory, anti-pyretic and diuretic effects (PubMed:31371503). Catalyzes the conversion of tirucalladienol to dihydroniloticin (PubMed:31371503).
  Evidence for the pathway: experimental (PMID:31371503)
Member: 7,8-epoxymelianol synthase CYP88A108, gene CYP88A108, UniProt A0A5B8ND22, EC 1.14.14.-
  melianol + reduced [NADPH--hemoprotein reductase] + O2 => 7,8-epoxymelianol + oxidized [NADPH--hemoprotein reductase] + H2O + H(+) [RHEA:80291] PMID:36701471
  Cofactors: heme
  Location: Membrane; Single-pass membrane protein
  Function: Monooxygenase involved in the biosynthesis of limonoids triterpene natural products such as azadirachtin, an antifeedant widely used as bioinsecticide, and possessing many medicinal applications including anti-tumoral, anti-malarial, anti-rheumatic, antibacterial, anti-inflammatory, anti-pyretic and diuretic effects (PubMed:36701471). Catalyzes the epoxidation of melianol to produce 7,8-epoxymelianol (PubMed:36701471).
  Evidence for the pathway: experimental (PMID:36701471)
Member: (21S)-21-acetyl-1-hydroxy-apo-melianone synthase CYP88A164, gene CYP88A164, UniProt P0DXH4, EC 1.14.14.-
  (21S)-21-acetoxyl-apo-melianone + reduced [NADPH--hemoprotein reductase] + O2 => (21S)-21-acetyl-1-hydroxy-apo-melianone + oxidized [NADPH--hemoprotein reductase] + H2O + H(+) [RHEA:80315] PMID:36701471
  Cofactors: heme
  Location: Membrane; Single-pass membrane protein
  Evidence for the pathway: experimental (PMID:36701471)
Member: Epi-neemfruitin B synthase L1AT, gene L1AT, UniProt P0DXH5, EC 2.1.1.-
  (21S)-21-acetyl-1-hydroxy-apo-melianone + acetyl-CoA => epi-neemfruitin B + acetate + CoA + H(+) [RHEA:80327] PMID:36701471
  Function: Acetyltransferase involved in the biosynthesis of limonoids triterpene natural products such as azadirachtin, an antifeedant widely used as bioinsecticide, and possessing many medicinal applications including anti-tumoral, anti-malarial, anti-rheumatic, antibacterial, anti-inflammatory, anti-pyretic and diuretic effects (PubMed:36701471). Catalyzes the formation of epi-neemfruitin B from (21S)-21-acetyl-1-hydroxy-apo-melianone (PubMed:36701471).
  Evidence for the pathway: experimental (PMID:36701471)
Member: Limonoid 21-O-acetyltransferse, gene L21AT, UniProt P0DXH2, EC 2.1.1.-
  isomeliandiol + acetyl-CoA => 21-O-acetyl-isomeliandiol + CoA [RHEA:80303] PMID:36701471
  Function: Acetyltransferase involved in the biosynthesis of limonoids triterpene natural products such as azadirachtin, an antifeedant widely used as bioinsecticide, and possessing many medicinal applications including anti-tumoral, anti-malarial, anti-rheumatic, antibacterial, anti-inflammatory, anti-pyretic and diuretic effects (PubMed:36701471). Catalyzes the formation of 21-O-acetyl-isomeliandiol from isomeliandiol (PubMed:36701471).
  Evidence for the pathway: experimental (PMID:36701471)
Member: Epi-neemfruitin B 7-O-acetyltransferse L7AT, gene L7AT, UniProt P0DXH6, EC 2.1.1.-
  epi-neemfruitin B + acetyl-CoA => 7-acetyl-epi-neemfruitin B + CoA [RHEA:80335] PMID:36701471
  Evidence for the pathway: experimental (PMID:36701471)
Member: Azadirone synthase LFS, gene LFS, UniProt P0DXH9, EC 1.14.11.-
  (1S,3bR,4R,5aR,9aR,9bR,11aS)-1-(1-hydroxy-4-oxobutan-2-yl)-3b,6,6,9a,11a-pentamethyl-7-oxo-1H,2H,3bH,4H,5H,5aH,6H,7H,9aH,9bH,10H,11H,11aH-cyclopenta[a]phenanthren-4-yl acetate + 2-oxoglutarate + O2 => azadirone + succinate + CO2 + 2 H2O [RHEA:80387] PMID:36701471
  Cofactors: Fe(2+)
  Evidence for the pathway: experimental (PMID:36701471)
Member: Isomeliandiol synthase MOI2, gene MOI2, UniProt P0DXH1, EC 5.3.3.-
  7,8-epoxymelianol => isomeliandiol [RHEA:80295] PMID:36701471
  Location: Membrane; Multi-pass membrane protein
  Evidence for the pathway: experimental (PMID:36701471)
Member: Tirucalladienol synthase OSC1, gene OSC1, UniProt A0A5B8NBE6, EC 5.4.99.56
  (S)-2,3-epoxysqualene => tirucalla-7,24-dien-3beta-ol [RHEA:31887] PMID:31371503
  Evidence for the pathway: experimental (PMID:31371503)
Member: (21S)-21-acetoxyl-apo-melianone synthase SDR, gene SDR, UniProt P0DXH3, EC 1.1.1.-
  21-O-acetyl-isomeliandiol + A => (21S)-21-acetoxyl-apo-melianone + AH2 [RHEA:80307] PMID:36701471
  Evidence for the pathway: experimental (PMID:36701471)
